Regulation of MITF-M dependent genes involved in invasion

Organism: Homo sapiens
Source: Reactome R-HSA-9854909

Targets of MITF such as CEACAM1, GMPR and DIAPH1 contribute to cellular mobility and invasion by affecting cellular adhesion and regulating the actin cytoskeleton (Ullrich et al, 1995; Bianchi-Smiraglia et al, 2017; Carreira et al, 2006). MITF also regulates expression of genes involved in EMT such as SNAI2 (Sanchez-Martin et al, 2002; Strub et al, 2011). MITF-dependent changes in invasiveness are of particular interest in the context of melanoma (reviewed in Goding and Arnheiter, 2019; Cheli et al, 2010; White and Zon, 2008).
PMID: 19995375, 12444107, 21258399, 26301891, 27181209, 17182868, 31123060, 18786412

Part of: MITF-M-dependent gene expression

Steps in order:

Step 1. MITF-M dimer binds the CEACAM1 gene
MITF-M dimer + CEACAM1 gene => MITF-M dimer:CEACAM1 gene
Compartment: nucleoplasm
MITF-M binds to the promoter of the CEACAM1 gene as assessed by chromatin immunoprecipitation (Strub et al, 2011; Ullrich et al, 2015). MITF-M-dependent expression of CEACAM1 contributes to cell adhesion and invasiveness, particularly in melanoma (Ullrich et al, 2015; reviewed in Goding and Arnheiter, 2019).
Where:
  MITF-M dimer = complex of 2 MITF-M
  MITF-M dimer:CEACAM1 gene = complex of MITF-M dimer, CEACAM1 gene
PMID: 21258399, 26301891, 31123060
Follows, from another pathway: MITF dimerizes (in Transcriptional and post-translational regulation of MITF-M expression and activity)
Followed by: step 2

Step 2. MITF-M-dependent CEACAM1 expression
CEACAM1 gene [nucleoplasm] => CEACAM1 [plasma membrane]
Activators (+): MITF-M dimer:CEACAM1 gene [nucleoplasm] (active unit: MITF-M dimer)
CEACAM1 is a cell adhesion molecule that contributes to melanoma by influencing invasion and metastasis (reviewed in Goding and Arnheiter, 2019; Turcu et al 2016; Smart et al, 2021). CEACAM1 is a direct target of MITF-M as assessed by ChIP (Ullrich et al, 2015; Strub et al, 2011).
PMID: 33004622, 21258399, 26301891, 31123060, 27642217

Step 3. MITF-M dimer binds GMPR gene
MITF-M dimer + GMPR gene => MITF-M dimer:GMPR gene
Compartment: nucleoplasm
MITF-M controls the expression of the guanosine monophosphate reductase gene GMPR as assessed by ChIP in human melanoma and normal human melanocyte cells (Bianchi-Smiraglia et al, 2017; Strub et al, 2011). GMPR expression is downregulated in melanoma cell lines in a MITF-dependent manner. Decreased expression of GMPR causes an elevation of cellular GTP levels, an increase in formation of active RAC:GTP complexes and an increased invasive potential (Bianchi-Smiraglia et al, 2017; Wawrzyniak et al, 2013; reviewed in Goding and Arnheiter, 2019).
Microarray analysis identified GMPR as a MITF-dependent target gene (Hoek et al, 2008). Promoter analysis of the GMPR gene in human and mouse reveals several conserved E- and M-box motifs in the distal and proximal regions. Promoter analysis with a 250 bp region containing the three most proximal sites, including the completely conserved Box 7, drives MITF-dependent expression of a reporter gene, and mutation of the Box 7 M-box site abrogates this expression, consistent with the ChIP results identifying MITF as a direct regulator of GMPR gene expression (Bianchi-Smiraglia et al, 2017; Strub et al, 2011).
Where:
  MITF-M dimer:GMPR gene = complex of MITF-M dimer, GMPR gene
PMID: 21258399, 27181209, 19067971, 31123060
Follows, from another pathway: MITF dimerizes (in Transcriptional and post-translational regulation of MITF-M expression and activity)
Followed by: step 4

Step 4. MITF-M-dependent GMPR expression
GMPR gene [nucleoplasm] => GMPR tetramer [cytosol]
Activators (+): MITF-M dimer:GMPR gene [nucleoplasm] (active unit: MITF-M dimer)
GMPR encodes guanosine monophosphate reductase, a tetrameric enzyme that catalyzes the deamination of GMP to inosine monophosphate (IMP). IMP can be converted into AMP or, through the action of inosine monophosphate dehydrogenase enzymes, can be converted back to GMP. In this way, IMP is a branch point in purine biosynthesis pathways (reviewed in D'Angiolella et al, 2014).
Expression of GMPR is decreased in a number of melanoma cell lines, resulting in dysregulation of GMP and AMP levels. These cells show elevated levels of GTP relative to normal cells (Wawrzyniak et al, 2013; Bianchi-Smirglia et al, 2017; reviewed in D'Angiolella et al, 2014). MITF expression is also decreased in melanoma cells and low MITF levels are correlated with increased invasive potential (Carreira et al, 2006; Giuliano et al, 2010; reviewed in Vachtenheim and Ondrusova, 2015).
GMPR is a direct target of MITF-M in melanoma and normal human melanocytes (Bianchi-Smiraglia et al, 2017; Strub et al, 2011; Hoek et al, 2008). Abrogation of MITF-M dependent GMPR expression results in elevated GTP levels, and increase in the formation of active, GTP-bound RAC1, RHOA and RHOC complexes, increased formation of invadopodia and increased invasive potential (Bianchi-Smiraglia et al, 2017; reviewed in D'Angiolella et al, 2014; Goding and Arnheiter, 2019).
Where:
  GMPR tetramer = complex of 4 GMPR
PMID: 21258399, 24139804, 25866058, 27181209, 19067971, 17182868, 31123060, 24387760, 20388797

Step 5. MITF-M dimer binds DIAPH1 gene
MITF-M dimer + DIAPH1 gene => MITF-M dimer:DIAPH1 gene
Compartment: nucleoplasm
MITF-M binds to cognate binding sites in the promoter of the DIAPH1 gene to activate expression as assessed by ChIP, EMSA and reporter gene assay (Carreira et al, 2006). Through its regulation of DIAPH1 expression, MITF-M impacts both the actin cytoskeleton and cell cycle progression (Carreira et al, 2006; reviewed in Hou and Pavan, 2008; Goding and Arnheiter, 2019). Low levels of MITF-M lead to downregulation of DIAPH1, alterations in F-actin organization leading to a rounded cell morphology, stabilization of the cell cycle inhibitor CDKN1B (p27kip1) and increased invasiveness (Carreira et al, 2006). DIAPH1 positively regulates RAC to promote actin reorganization at the cell periphery, and additionally acts through SKP2 to positively regulate CDKN1B/p27 stability, thus coordinating MITF-dependent processes of proliferation and invasiveness (Carreira et al, 2006; Tsuji et al, 2002; Mammoto et al, 2004; Carrano et al, 1999; Tsvetkov et al, 1999; reviewed in Hou and Pavan, 2008; Goding and Arnheiter, 2019).
Where:
  MITF-M dimer:DIAPH1 gene = complex of MITF-M dimer, DIAPH1 gene
PMID: 15096506, 11076759, 10375532, 17182868, 31123060, 10559916, 12021256
Follows, from another pathway: MITF dimerizes (in Transcriptional and post-translational regulation of MITF-M expression and activity)
Followed by: step 6

Step 6. MITF-M-dependent DIAPH1 expression
DIAPH1 gene [nucleoplasm] => DIAPH1 dimer [cytosol]
Activators (+): MITF-M dimer:DIAPH1 gene [nucleoplasm] (active unit: MITF-M dimer)
Through its direct binding and activation of DIAPH1 gene expression, MITF-M affects processes of proliferation and invasiveness in melanoma and normal melanocyte cells (Carreira et al, 2006; reviewed in Hou and Pavan, 2008; Goding and Arnheiter, 2019).
DIAPH1 is a formin protein that affects the actin cytoskeleton at least in part through RAC (Tsuji et al, 2002). Depletion of MITF in melanoma cells results in decreased expression of DIAPH1 and an aberrant F-actin organization including a rounded cell morphology that is rescued by expression of DIAPH1 (Carreira et al, 2006). High DIAPH1 levels are associated with high levels of the F-box protein SKP2, which promotes the degradation of the cell cycle inhibitor CDKN1B (p27kip1), thus stimulating cellular proliferation (Carrano et al, 1999; Tsvetkov et al, 1999; Mammoto et al, 2004). Consistent with this, depletion of MITF in melanoma cells is associated with a CDKN1B (p27kip1)-dependent cell cycle arrest (Carreira et al, 2006).
Where:
  DIAPH1 dimer = complex of 2 DIAPH1
PMID: 15096506, 10375532, 17182868, 31123060, 19002157, 10559916, 12021256

Participating genes (4): CEACAM1, DIAPH1, GMPR, MITF